Transcription factor: SP1 (Sp1 transcription factor) (part 1 of 4)
Species: Homo sapiens
Database: OmniPath curated transcription factor targets

Targets, with the resources that list them (1428):
- AAGAB: ENCODE-proximal
- ABCA1: CollecTRI, DoRothEA, ExTRI, NTNU.Curated, TRRUST; PMID 10884428, 11264984, 11839742, 17887732, 21257755, 21779326, 22711909
- ABCB1: CollecTRI, DoRothEA, DoRothEA-A, ExTRI, HTRI, HTRIdb, RegNetwork, SIGNOR, TFactS, TRED, TRRUST; PMID 10411657, 10644769, 10860921, 17363581, 18234965, 23133566, 7565762, 7621073 and 2 more
- ABCB8: CollecTRI, DoRothEA, ENCODE-proximal, ExTRI, TRRUST; PMID 21046154
- ABCC1: CollecTRI, DoRothEA, ExTRI, ReMap, TRRUST; PMID 23765166, 9865734
- ABCC3: CollecTRI, DoRothEA, DoRothEA-A, ExTRI, HTRI, HTRIdb, ReMap, TRRUST; PMID 10772892, 11846400, 16132117, 17272513, 22105759, 24069312
- ABCG2: CollecTRI, DoRothEA, ExTRI, NTNU.Curated, TRRUST; PMID 21465479, 23996530
- ABHD2: ENCODE-proximal
- ACAN: CollecTRI, DoRothEA, RegNetwork, TRED, TRRUST; PMID 12081893
- ACAP2: ENCODE-proximal
- ACHE: CollecTRI, DoRothEA, ExTRI, ORegAnno, PAZAR, TFactS; PMID 15576380, 1846185, 24315822, 2677669, 7829523, 9571041
- ACO1: CollecTRI, DoRothEA, ExTRI, NTNU.Curated, TRRUST; PMID 16886906
- ACOT8: ENCODE-proximal
- ACSM3: ENCODE-distal
- ACSS2: CollecTRI, ENCODE-proximal, TFactS; PMID 11435428
- ACTA1: CollecTRI, DoRothEA, DoRothEA-A, ORegAnno, PAZAR; PMID 12760745, 15933209, 9571041
- ACTC1: CollecTRI, DoRothEA, DoRothEA-A, ORegAnno, PAZAR; PMID 15933209, 2123467, 9571041
- ACTL6A: ENCODE-proximal
- ACVRL1: CollecTRI, DoRothEA, ExTRI, GEREDB, TRRUST; PMID 20587022, 23048070
- ADA: CollecTRI, DoRothEA, DoRothEA-A, ExTRI, PAZAR, RegNetwork, TFactS, TRED, TRRD, TRRUST; PMID 12760745, 1881892, 8127716
- ADAM10: ARACNe-GTEx, CollecTRI, DoRothEA, SIGNOR, TRRUST; PMID 21854868
- ADAM17: ARACNe-GTEx, CollecTRI, DoRothEA, DoRothEA-A, ExTRI, HTRI, HTRIdb, TRRUST; PMID 19772640, 22705645
- ADAM23: CollecTRI, DoRothEA, TRRUST; PMID 20851106
- ADAMTS3: ENCODE-distal
- ADD2: ENCODE-distal
- ADGRE5: CollecTRI, DoRothEA, DoRothEA-A, ExTRI, GEREDB, HTRI, HTRIdb, TRRUST; PMID 18329191
- ADGRL1: ENCODE-proximal
- ADH6: CollecTRI, DoRothEA, RegNetwork, TRED, TRRUST; PMID 12004059
- ADIPOQ: CollecTRI, DoRothEA, ExTRI, RegNetwork, TRED, TRRUST; PMID 12378384
- ADORA1: ENCODE-distal
- ADRA1A: CollecTRI, DoRothEA, RegNetwork, TRED, TRRUST; PMID 10520459
- ADRA2B: CollecTRI, DoRothEA, RegNetwork, TRED, TRRUST; PMID 15037199
- ADRB3: CollecTRI, DoRothEA, DoRothEA-A, HTRI, HTRIdb, TRRUST; PMID 11316759
- ADTRP: ENCODE-distal
- AFAP1L2: ENCODE-distal
- AFTPH: ENCODE-distal
- AGPAT1: ENCODE-proximal
- AGT: CollecTRI, DoRothEA, ENCODE-proximal, RegNetwork, TRED, TRRUST; PMID 12032593
- AGTR1 (angiotensin II receptor type 1): CollecTRI, DoRothEA, DoRothEA-A, ExTRI, HTRI, HTRIdb, NTNU.Curated, PAZAR, RegNetwork, TRED, TRRUST; PMID 11072083, 11416035, 11779634, 15507319, 18443233, 19129260, 22282354, 23475749
- AHR: CollecTRI, DoRothEA, ExTRI, FANTOM4, TRRUST; PMID 16410262, 20478378, 21569840, 9778040
- AHSG: ENCODE-proximal
- AIFM1: ENCODE-proximal
- AIG1: ENCODE-distal
- AJUBA: ENCODE-proximal
- AK2: ENCODE-proximal
- AKAP14: ENCODE-distal
- AKAP8L: ENCODE-proximal
- ALDH1A2: DoRothEA, ENCODE-distal, ReMap
- ALDOA: CollecTRI, DoRothEA, DoRothEA-A, ExTRI, ORegAnno, PAZAR, RegNetwork, TFactS, TRED, TRRD; PMID 10023068, 8524331
- ALKBH7: ENCODE-proximal
- ALOX12: CollecTRI, DoRothEA, ExTRI, TFactS, TRRD, TRRUST; PMID 10973489, 14518567, 16118214, 16478997, 18590721, 20508969, 9164849
- ALOX15B: CollecTRI, DoRothEA, ExTRI, RegNetwork, TRED, TRRUST; PMID 14711820, 15247906
- ALOX5: CollecTRI, DoRothEA, DoRothEA-A, ExTRI, GEREDB, HTRI, HTRIdb, RegNetwork, SIGNOR, TRED, TRRUST; PMID 10436859, 16364163, 16413224, 17894944, 19781662, 20554538, 2251250, 23720274 and 2 more
- ALOX5AP: ENCODE-distal
- ALPL: ENCODE-distal
- AMACR: CollecTRI, DoRothEA, ExTRI, NTNU.Curated, TRRUST; PMID 19148275
- AMBP: ENCODE-proximal
- AMZ1: ENCODE-distal
- ANKHD1: ENCODE-proximal
- ANKRD11: DoRothEA, ENCODE-proximal, ReMap
- ANKRD16 (ankyrin repeat domain 16): ENCODE-proximal
- ANKRD30BL: ENCODE-proximal
- ANKRD39 (ankyrin repeat domain 39): ENCODE-proximal
- ANP32E: ENCODE-proximal
- AP2A1: ENCODE-proximal
- AP3M2: ENCODE-proximal
- APAF1: ARACNe-GTEx, CollecTRI, DoRothEA, TRRUST; PMID 15972851
- APC2: ENCODE-distal
- APEX1: CollecTRI, DoRothEA, ExTRI, FANTOM4, RegNetwork, TRED, TRRUST; PMID 18208837, 7534297
- APLNR: CollecTRI, DoRothEA, TRRUST; PMID 17309882
- APLP2: ENCODE-distal
- APOA1: CollecTRI, DoRothEA, DoRothEA-A, ENCODE-proximal, ExTRI, GEREDB, HTRI, HTRIdb, TRRUST; PMID 10829013, 11121483, 11278817, 15164326, 15375792, 22901716, 23293065
- APOA2 (apolipoprotein A2): ENCODE-proximal
- APOB: CollecTRI, ENCODE-proximal, ExTRI; PMID 21779326
- APOC3: CollecTRI, DoRothEA, ENCODE-proximal, ExTRI, NTNU.Curated, TRRUST; PMID 11802721, 7640286, 9012660
- APOE: CollecTRI, DoRothEA, ExTRI, GEREDB, TFactS, TRRD, TRRUST; PMID 11229886, 15670754, 18467438, 2188976
- APOL4 (apolipoprotein L4): ENCODE-distal
- APOM: ENCODE-proximal
- APP: CollecTRI, DoRothEA, DoRothEA-A, ENCODE-distal, ExTRI, HTRI, HTRIdb, RegNetwork, TRED, TRRUST; PMID 14701757, 15673661, 18449948, 19049493, 21557719, 8015372, 8427604, 9361293
- AQP3: ENCODE-distal
- AR: CollecTRI, DoRothEA, ExTRI, FANTOM4, NTNU.Curated, RegNetwork, TRED, TRRUST; PMID 10773882, 15661808, 16704988, 16928829, 17984071, 18430409, 20739403, 22347450 and 4 more
- AREG: CollecTRI, DoRothEA, RegNetwork, TRED, TRRUST; PMID 14742435
- ARF6: CollecTRI, DoRothEA, TRRUST; PMID 19642173
- ARHGAP24: DoRothEA, ENCODE-distal, ReMap
- ARHGAP27: ENCODE-distal
- ARHGAP45: ENCODE-distal
- ARID1A: ARACNe-GTEx, DoRothEA, ENCODE-proximal, ReMap
- ARID4A: ARACNe-GTEx, DoRothEA, ENCODE-proximal, RegNetwork, TRED
- ARL4A: ENCODE-distal
- ARMC6: ENCODE-distal
- ARMH1: ENCODE-proximal
- ARMH3: ENCODE-distal
- ARPC1A: ENCODE-distal
- ARRDC4: ENCODE-proximal
- ARVCF (ARVCF delta catenin family member): ENCODE-proximal
- ASAH2: ENCODE-distal
- ASCL1: CollecTRI, ENCODE-distal, ExTRI; PMID 17728141, 20599619
- ASH2L: ENCODE-distal
- ASNS: CollecTRI, ExTRI, NTNU.Curated, SIGNOR; PMID 11867623, 19054556
- ASPH: CollecTRI, DoRothEA, HTRI, HTRIdb; PMID 17681019
- ASPN: CollecTRI, DoRothEA, ExTRI, TRRUST; PMID 21528154
- ATAD2 (ATPase family AAA domain containing 2): ENCODE-distal
- ATF2: CollecTRI, DoRothEA, DoRothEA-A, ExTRI, PAZAR, RegNetwork, TRED, TRRUST; PMID 12760745, 2145272
- ATM: CollecTRI, DoRothEA, ExTRI, FANTOM4, TRRUST; PMID 11466608, 15837784
- ATP13A4: ENCODE-distal
- ATP1A3: CollecTRI, DoRothEA, DoRothEA-A, ExTRI, PAZAR, RegNetwork, TFactS, TRED, TRRD; PMID 15462673, 24219545
- ATP2A2: CollecTRI, DoRothEA, DoRothEA-A, ExTRI, HTRI, HTRIdb, TRRUST; PMID 12818568, 14613864, 17597815, 8621466
- ATP2A3: CollecTRI, DoRothEA, TRRUST; PMID 22851172
- ATP2C1: CollecTRI, DoRothEA, ExTRI, NTNU.Curated, SIGNOR, TRRUST; PMID 15955096
- ATP5F1B (ATP synthase F1 subunit beta): ENCODE-proximal
- ATP5MC1: ENCODE-proximal
- AURKB: ENCODE-distal
- B4GALT1: CollecTRI, DoRothEA, ExTRI, HOCOMOCO, TRRUST; PMID 17557191, 17656364
- B4GALT5: CollecTRI, DoRothEA, ExTRI, TRRUST; PMID 15263012, 16873896, 17656364
- BABAM1: ENCODE-proximal
- BACE1: CollecTRI, DoRothEA, ExTRI, GOA, TRRUST; PMID 14701757, 15681800, 15857888, 21712774, 22275252
- BACE2: CollecTRI, DoRothEA, GEREDB, TRRUST; PMID 15857888
- BAG2: CollecTRI, DoRothEA, ExTRI, TRRUST; PMID 22146591
- BAX: CollecTRI, DoRothEA, DoRothEA-A, ExTRI, PAZAR, RegNetwork, TRED, TRRUST; PMID 10510469, 11278953, 11748232
- BAZ1B: ENCODE-proximal
- BCAS1: ENCODE-distal
- BCAS3: ENCODE-proximal
- BCAS4: ENCODE-distal
- BCL2: CollecTRI, DoRothEA, DoRothEA-A, ExTRI, HTRI, HTRIdb, RegNetwork, TFactS, TRED, TRRD, TRRUST; PMID 10542244, 12032828, 14660675, 15713621, 20435036
- BCR: ENCODE-proximal
- BDKRB1: CollecTRI, DoRothEA, TRRUST; PMID 10842322
- BHLHE40: DoRothEA, ENCODE-proximal, ReMap
- BIRC5: CollecTRI, DoRothEA, DoRothEA-A, ExTRI, HTRI, HTRIdb, NTNU.Curated, TRRUST; PMID 17124180, 17350596, 17876054, 18175117, 19120021, 20660371, 21093004, 21131823 and 4 more
- BIRC6: ENCODE-distal
- BLMH: CollecTRI, DoRothEA, DoRothEA-A, ExTRI, HTRI, HTRIdb, TRRUST; PMID 21190945
- BMAL1: CollecTRI, ENCODE-proximal, ExTRI, NTNU.Curated; PMID 24030830
- BPNT1: ENCODE-proximal
- BRCA1: CollecTRI, DoRothEA, ENCODE-distal, ExTRI, FANTOM4, NTNU.Curated, RegNetwork, TRED, TRRUST; PMID 15252835, 17373631, 18377656, 19466541
- BRD7: CollecTRI, DoRothEA, DoRothEA-A, ExTRI, HOCOMOCO, HTRI, HTRIdb, TRRUST; PMID 16792505, 18778484, 19111069
- BRMS1L: ENCODE-proximal
- BSCL2: ENCODE-distal
- BSG: CollecTRI, DoRothEA, DoRothEA-A, ExTRI, GEREDB, HTRI, HTRIdb, JASPAR, NTNU.Curated, TFactS, TRRD, TRRUST; PMID 11814679, 20384626, 20629990, 21470566, 22678117, 24906624
- BTK: CollecTRI, DoRothEA, ExTRI, RegNetwork, TRED, TRRUST; PMID 10362515, 11254710, 11779634, 7721790, 8562928
- BTLA: ENCODE-distal
- BUB1: ENCODE-distal
- C16orf54: ENCODE-distal
- C1orf116: ENCODE-distal
- C1QBP: CollecTRI, DoRothEA, DoRothEA-A, HTRI, HTRIdb, TRRUST; PMID 11278463
- C3: DoRothEA, ENCODE-proximal, ReMap
- C4A: CollecTRI, DoRothEA, TFactS, TRRUST; PMID 9574539
- C4B: CollecTRI, DoRothEA, ExTRI, NTNU.Curated, TRRUST; PMID 24056275, 9574539
- C6orf47: ENCODE-proximal
- CA2: CollecTRI, ENCODE-distal, ExTRI; PMID 21130740, 22564704, 8621466
- CA9 (carbonic anhydrase 9): CollecTRI, DoRothEA, DoRothEA-A, ExTRI, HTRI, HTRIdb, TRRUST; PMID 11429308, 11672442, 12615703, 15184875, 16270297
- CACNA1E: ENCODE-distal
- CACNA1G: CollecTRI, SIGNOR; PMID 23868804
- CACNG1: ENCODE-distal
- CACNG4: ENCODE-distal
- CAD: CollecTRI, DoRothEA, ExTRI, HTRI, HTRIdb; PMID 12746293, 1346130, 16675542, 7905000
- CALCR: ENCODE-distal
- CALML3: ENCODE-distal
- CALML5: ENCODE-distal
- CALR: ENCODE-proximal
- CAMTA1: ENCODE-proximal
- CANX: ENCODE-proximal
- CAP1: ENCODE-distal
- CAPG: ENCODE-distal
- CAPS: ENCODE-distal
- CAPS2: ENCODE-proximal
- CARS1: ENCODE-distal
- CASP14: ENCODE-distal
- CASP3: ARACNe-GTEx, CollecTRI, DoRothEA, ExTRI, TRRUST; PMID 11773055, 18384375, 22975163
- CASZ1 (castor zinc finger 1): ENCODE-proximal
- CAT: CollecTRI, DoRothEA, ExTRI, RegNetwork, TFactS, TRED, TRRD, TRRUST; PMID 11479230, 12538496
- CAV1: CollecTRI, DoRothEA, ExTRI, NTNU.Curated, RegNetwork, TRED, TRRUST; PMID 10684646, 15531587, 17108117, 21631282, 23280667
- CBFB: CollecTRI, DoRothEA, TRRUST; PMID 9064279
- CBS: CollecTRI, DoRothEA, ExTRI, SIGNOR, TRRUST; PMID 11415440, 12427542, 14670973, 20392694
- CBX5: ENCODE-proximal
- CCDC116: ENCODE-proximal
- CCDC61 (coiled-coil domain containing 61): ENCODE-proximal
- CCK (cholecystokinin): CollecTRI, DoRothEA, DoRothEA-A, ExTRI, HTRI, HTRIdb, TRRUST; PMID 8561897
- CCL2: CollecTRI, CytReg, DoRothEA, ExTRI, NFIRegulomeDB, PAZAR, RegNetwork, TRED, TRRUST; PMID 10636866, 10644332, 10657660, 10792620, 12488502, 12682245, 12787135, 16847329 and 5 more
- CCL20: CollecTRI, DoRothEA, ENCODE-proximal, ExTRI, NTNU.Curated, RegNetwork, TRED; PMID 12414801
- CCL5: CollecTRI, CytReg, DoRothEA, TRRUST; PMID 11259372, 18367595, 19124744
- CCN2 (cellular communication network factor 2): CollecTRI, DoRothEA, ExTRI, RegNetwork, TRED, TRRUST; PMID 12888575, 18481199
- CCNA1: CollecTRI, DoRothEA, DoRothEA-A, ExTRI, HTRI, HTRIdb, RegNetwork, TRED; PMID 10196209, 15922873
- CCNA2: CollecTRI, DoRothEA, ExTRI, TRRUST; PMID 11237594, 18368381, 8270002
- CCND1: CollecTRI, DoRothEA, DoRothEA-A, ExTRI, HTRI, HTRIdb, KEGG, NTNU.Curated, RegNetwork, TRED, TRRUST; PMID 10497251, 10850422, 10908361, 11024050, 11410592, 12794082, 15870300, 15922873 and 13 more
- CCND2: CollecTRI, DoRothEA, ExTRI, RegNetwork, TRED, TRRUST; PMID 11160217, 19753117, 9339900
- CCNK: ENCODE-distal
- CCR10: ENCODE-distal
- CCR7: CollecTRI, ENCODE-distal, ExTRI; PMID 22718198, 23649655
- CD14: CollecTRI, DoRothEA, ExTRI, RegNetwork, TFactS, TRED, TRRD, TRRUST; PMID 11698458, 12213324, 17203216, 7512565
- CD151: CollecTRI, DoRothEA, DoRothEA-A, ExTRI, GEREDB, HOCOMOCO, HTRI, HTRIdb, SIGNOR, TRRUST; PMID 20149781
- CD163: CollecTRI, DoRothEA, RegNetwork, TRED, TRRUST; PMID 10725797
- CD19: CollecTRI, DoRothEA, DoRothEA-A, ENCODE-distal, HTRI, HTRIdb, RegNetwork, TRED; PMID 9233624
- CD1D: CollecTRI, DoRothEA, TRRUST; PMID 22419072
- CD28: CollecTRI, DoRothEA, ExTRI, RegNetwork, TRED, TRRUST; PMID 10510368, 11342633
- CD2AP: CollecTRI, DoRothEA, ExTRI, GEREDB, TRRUST; PMID 18396147, 21604172
- CD34: CollecTRI, ExTRI, GEREDB, SIGNOR; PMID 10989198
- CD37: ENCODE-distal
- CD44: CollecTRI, DoRothEA, ExTRI, ReMap, RegNetwork, TRED, TRRUST; PMID 10976926, 11316768, 12091390, 12943729, 12972613, 15111490, 16943418, 18372343 and 2 more
- CD59 (CD59 molecule (CD59 blood group)): ENCODE-distal
- CD7: CollecTRI, DoRothEA, ENCODE-distal, ExTRI, RegNetwork, TRED; PMID 18355446
- CD70: ENCODE-distal
- CD79A: ENCODE-distal
- CD79B: ENCODE-distal
- CD83: CollecTRI, DoRothEA, HOCOMOCO, RegNetwork, TRED, TRRUST; PMID 12182451
- CD9: CollecTRI, DoRothEA, DoRothEA-A, HTRI, HTRIdb, RegNetwork, TRED; PMID 8760289
- CD99: CollecTRI, DoRothEA, DoRothEA-A, ExTRI, HTRI, HTRIdb, RegNetwork, TRED, TRRUST; PMID 11369656, 17473187, 22083306, 8460398
- CDC42BPG: CollecTRI, DoRothEA, ExTRI, TRRUST; PMID 15194684
- CDC45: ENCODE-proximal
- CDCA2: ENCODE-proximal
- CDCA3: ENCODE-proximal
- CDH11: CollecTRI, ENCODE-distal, ExTRI; PMID 24130169
- CDH15: DoRothEA, ENCODE-distal, RegNetwork, TRED
- CDH2: CollecTRI, DoRothEA, ExTRI, TRRUST; PMID 15541732
- CDH3: CollecTRI, DoRothEA, ExTRI, RegNetwork, TRED, TRRUST; PMID 19882246, 9328434
- CDK15: ENCODE-distal
- CDK4: CollecTRI, DoRothEA, ExTRI, GEREDB, TRRUST; PMID 19017637
- CDK6: CollecTRI, DoRothEA, ExTRI, ReMap, TRRUST; PMID 11297539, 12840223
- CDKL1: ENCODE-distal
- CDKN1A: CollecTRI, DoRothEA, DoRothEA-A, ExTRI, GEREDB, HTRI, HTRIdb, IntAct, NFIRegulomeDB, NTNU.Curated, ORegAnno, PAZAR, RegNetwork, TFactS, TRED, TRRUST; PMID 10030670, 10212208, 10321829, 10362258, 10485470, 10506225, 10601254, 10625687 and 87 more
- CDKN1B: CollecTRI, DoRothEA, DoRothEA-A, ExTRI, HTRI, HTRIdb, NTNU.Curated, TFactS, TRRD, TRRUST; PMID 10072762, 10542271, 11231912, 12773549, 12907235, 12907249, 15064717, 15899840 and 10 more
- CDKN2A: CollecTRI, DoRothEA, DoRothEA-A, ExTRI, HTRI, HTRIdb, TRRUST; PMID 10649433, 12134028, 15067344, 16239970, 17225865, 17370299, 19115249, 21830402 and 1 more
- CDKN2B: CollecTRI, DoRothEA, DoRothEA-A, ExTRI, HTRI, HTRIdb, IntAct, KEGG, RegNetwork, SIGNOR, TRED, TRRUST; PMID 10649433, 11013220, 11804592, 16298343, 20121949, 21872590, 7592908
- CDS2: ENCODE-distal
- CEACAM1: CollecTRI, DoRothEA, ENCODE-distal, HTRI, HTRIdb; PMID 21050451
- CEACAM21: ENCODE-distal
- CEACAM5: CollecTRI, DoRothEA, ENCODE-distal, ExTRI, NTNU.Curated, RegNetwork, TRED; PMID 7641207
- CEACAM6: ENCODE-distal
- CENPA: ENCODE-proximal
- CENPH: CollecTRI, DoRothEA, ExTRI, TRRUST; PMID 22682030
- CENPM: ENCODE-distal
- CENPU: ENCODE-proximal
- CENPW: CollecTRI, DoRothEA, DoRothEA-A, ExTRI, GEREDB, HTRI, HTRIdb, NTNU.Curated, TRRUST; PMID 20180024
- CENPX: CollecTRI, ENCODE-proximal, ExTRI; PMID 12657651
- CEP89: ENCODE-proximal
- CERS2: ARACNe-GTEx, CollecTRI, DoRothEA, ExTRI, TRRUST; PMID 22169644
- CES1: CollecTRI, DoRothEA, DoRothEA-A, ExTRI, HTRI, HTRIdb, NTNU.Curated, TRRUST; PMID 11337511, 11409902, 18305377, 18328811
- CETP: CollecTRI, DoRothEA, ExTRI, RegNetwork, TFactS, TRED, TRRD, TRRUST; PMID 10669650, 12730302
- CFAP161: ENCODE-distal
- CFB: ENCODE-proximal
- CFTR: CollecTRI, DoRothEA, ExTRI, TRRUST; PMID 16877677, 17678620
- CGGBP1: ENCODE-proximal
- CHCHD6: ENCODE-proximal
- CHD6: ENCODE-distal, ENCODE-proximal
- CHGA: CollecTRI, DoRothEA, ExTRI, NTNU.Curated, SIGNOR, TRRUST; PMID 12456801, 17889508, 1819225, 9852054
- CHI3L1: CollecTRI, DoRothEA, ExTRI, TRRUST; PMID 12933821
- CHI3L2: ENCODE-distal
- CHRNB1: ENCODE-distal
- CHRNB4: CollecTRI, DoRothEA, ExTRI, RegNetwork, TRED, TRRUST; PMID 10771000, 11742001, 9325332
- CHRNG: ENCODE-distal
- CHST4: CollecTRI, DoRothEA, ExTRI, TRRUST; PMID 22446378
- CIC: CollecTRI, DoRothEA, ExTRI, ReMap, TRRUST; PMID 18706393, 18795892, 23370576
- CITED1: ENCODE-distal
- CKAP5: ENCODE-proximal
- CKS1B: ENCODE-proximal
- CLDN3: CollecTRI, DoRothEA, ExTRI, TRRUST; PMID 17986852
- CLIC1: ENCODE-proximal
- CLLU1: ENCODE-distal
- CLNK: ENCODE-distal
- CLTC: ENCODE-distal
- CMBL: ENCODE-distal
- CNEP1R1: ENCODE-proximal
- CNFN: ENCODE-distal
- CNOT1: ENCODE-distal, ENCODE-proximal
- CNOT3: ENCODE-proximal
- CNST: ENCODE-distal
- COL11A2: CollecTRI, DoRothEA, ExTRI, TRRUST; PMID 16734381
- COL18A1: CollecTRI, DoRothEA, RegNetwork, TRED, TRRUST; PMID 11093745
- COL1A1: CollecTRI, DoRothEA, DoRothEA-A, ENCODE-distal, ExTRI, HTRI, HTRIdb, IntAct, RegNetwork, TFactS, TRED, TRRD, TRRUST; PMID 10082137, 10091149, 10775443, 11348466, 12138160, 16564026, 16575855, 17698844 and 3 more
- COL1A2: CollecTRI, DoRothEA, DoRothEA-A, ExTRI, NTNU.Curated, PAZAR, TFactS, TRRD; PMID 10771485, 11114293, 11278686, 11348466, 12760745, 16319104, 16564026, 20429888 and 7 more
- COL2A1: CollecTRI, DoRothEA, ExTRI, NTNU.Curated, RegNetwork, TRED, TRRUST; PMID 11447232, 12637574, 12888570, 16650379, 18044710, 18065760
- COL5A1: CollecTRI, DoRothEA, HTRI, HTRIdb; PMID 7646438
- COL6A3 (collagen type VI alpha 3 chain): ENCODE-distal
- COL7A1: CollecTRI, DoRothEA, DoRothEA-A, GEREDB, HTRI, HTRIdb, RegNetwork, TRED, TRRUST; PMID 10980546, 9092567
- COL9A2: ENCODE-distal
- COMP: CollecTRI, DoRothEA, ExTRI, TRRUST; PMID 11223338
- COPZ1: ENCODE-proximal
- CORO1A: ENCODE-distal
- CPED1: ENCODE-distal
- CPN1: KEGG
- CPN2: ENCODE-distal
- CREB1: ARACNe-GTEx, CollecTRI, DoRothEA, ExTRI, NTNU.Curated, TRRUST; PMID 11870072, 17937658
- CREB3L2: ENCODE-proximal
- CREM: CollecTRI, DoRothEA, ExTRI, IntAct, TRRUST; PMID 21097497, 21757709, 22281835
- CRKL: ENCODE-proximal
- CRMP1: CollecTRI, DoRothEA, ExTRI, HOCOMOCO, TFactS, TRRUST; PMID 18524846
- CRTAM: ENCODE-distal
- CRYAB: CollecTRI, DoRothEA, ExTRI, GEREDB, PAZAR; PMID 17939115, 12760745
- CRYBG1: ENCODE-distal
- CRYZL1: ENCODE-distal
- CSAG1: ENCODE-distal
- CSF2: CollecTRI, CytReg, ENCODE-distal, ExTRI, NTNU.Curated; PMID 11418664, 7811231, 8524292
- CSNK2A1: ARACNe-GTEx, CollecTRI, DoRothEA, ExTRI, TFactS, TRRD, TRRUST; PMID 10849443, 19027835
- CTAG2: ENCODE-distal
- CTCFL: ENCODE-distal
- CTSB (cathepsin B): CollecTRI, DoRothEA, ExTRI, TRRUST; PMID 10701774, 14669984, 15736427, 17691867
- CTSD: CollecTRI, DoRothEA, DoRothEA-A, ExTRI, HTRI, HTRIdb, TFactS, TRRD; PMID 11165043, 7786196, 8195246
- CTSL: CollecTRI, DoRothEA, DoRothEA-A, ExTRI, HTRI, HTRIdb, RegNetwork, TRED, TRRUST; PMID 11742542, 14563703
- CXADR: CollecTRI, DoRothEA, ENCODE-distal, TRRUST; PMID 22190856
- CXCL1: CollecTRI, CytReg, DoRothEA, ExTRI, RegNetwork, TRED, TRRUST; PMID 11112786, 11115149, 7479086
- CXCL14: CollecTRI, CytReg, DoRothEA, ExTRI, TRRUST; PMID 10644332, 22382027, 7479086
- CXCL5: CollecTRI, CytReg, DoRothEA, DoRothEA-A, ExTRI, HTRI, HTRIdb, TRRUST; PMID 11559712
- CXCR3: ENCODE-distal
- CYB561A3: ENCODE-distal
- CYP11B1: KEGG
- CYP17A1: CollecTRI, DoRothEA, ExTRI, KEGG, NFIRegulomeDB, RegNetwork, TFactS, TRED, TRRD, TRRUST; PMID 11379008, 11463853, 14988427, 15001547, 9112400
- CYP19A1: CollecTRI, DoRothEA, DoRothEA-A, ExTRI, HTRI, HTRIdb, RegNetwork, TRED, TRRUST; PMID 15072557, 22315456, 9865725
- CYP1B1: CollecTRI, DoRothEA, DoRothEA-A, ENCODE-distal, ExTRI, HTRI, HTRIdb, SIGNOR, TRRUST; PMID 12801909, 23376040
- CYP27A1: CollecTRI, DoRothEA, ExTRI, RegNetwork, SIGNOR, TFactS, TRED, TRRUST; PMID 11867220
- CYP2F1: CollecTRI, DoRothEA, DoRothEA-A, ExTRI, HTRI, HTRIdb, TRRUST; PMID 15860659
- CYP3A4: CollecTRI, DoRothEA, ExTRI, RegNetwork, TRED, TRRUST; PMID 11495920, 15100175
- CYP3A5: CollecTRI, DoRothEA, DoRothEA-A, HTRI, HTRIdb, TRRUST; PMID 11485307
- CYP3A7: CollecTRI, DoRothEA, DoRothEA-A, ExTRI, GEREDB, HTRI, HTRIdb, NTNU.Curated, RegNetwork, TRED, TRRUST; PMID 11495920
- CYP7A1: CollecTRI, DoRothEA, RegNetwork, TRED, TRRUST; PMID 9875228
- CYP7B1: CollecTRI, DoRothEA, DoRothEA-A, ExTRI, GEREDB, HTRI, HTRIdb, TRRUST; PMID 11470525, 19729835
- CYTH2: DoRothEA, ENCODE-proximal, ReMap
- CYTIP: ENCODE-distal
- DARS1 (aspartyl-tRNA synthetase 1): ENCODE-distal
- DBF4 (DBF4-CDC7 kinase regulatory subunit): CollecTRI, DoRothEA, ExTRI, TRRUST; PMID 12420215
- DBH: CollecTRI, DoRothEA, DoRothEA-A, ExTRI, NTNU.Curated, PAZAR, RegNetwork, TFactS, TRED, TRRD; PMID 18338249, 8753872, 9341190, 9763470
- DCAF11: ENCODE-proximal
- DCAF15: ENCODE-proximal
- DCAF7: ENCODE-proximal
- DCK (deoxycytidine kinase): CollecTRI, DoRothEA, DoRothEA-A, ExTRI, HTRI, HTRIdb, NTNU.Curated, TRRUST; PMID 14514691, 20544528
